Type: synthetic organic

Targets:
OT receptor [OXTR] (agonist; pKi 6.7; human; PMID 30199637)
V1A receptor [AVPR1A] (agonist; pKi 5.9; human; PMID 30199637)
V2 receptor [AVPR2] (agonist; pKi 5.8; human; PMID 30199637)

Ligand: LIT-001